Relations of Homo sapiens SNRNP27 in Comparative Toxicogenomics Database, through Pathway Commons

SNRNP27 is affected by 2,3,7,8-tetrachlorodibenzodioxine [PMID 22574217]; FR900359 [PMID 37730182]; N(alpha)-methyl-L-tryptophan [PMID 31054353]; Selenium [PMID 19244175]; Vitamin E [PMID 19244175]; Yessotoxin [PMID 30679557]; aflatoxin B1 [PMID 27153756]; avobenzone [PMID 31016361]; benzo[a]pyrene [PMID 27901495]; bisphenol A [PMID 25047013, 25181051, 29275510]; doxorubicin [PMID 29803840]; ethyl methanesulfonate [PMID 23649840]; methyl methanesulfonate [PMID 23649840, 26011545]; ribonucleotide; valproic acid [PMID 23179753].